MNXR142675: 25C biomass

Reaction: 0.7302 diphosphate (MNXM11) [side 1] + 45.5608 ADP (MNXM40333) [side 1] + 45.5628 phosphate (MNXM9) [side 1] = BIOMASS [side 1] + 5e-05 NADH (MNXM10) [side 1] + 0.136 UTP (MNXM1101474) [side 1] + 0.203 GTP (MNXM1103553) [side 1] + 0.126 CTP (MNXM1103718) [side 1] + 5e-05 acetyl-CoA (MNXM1104266) [side 1] + 3e-06 succinyl-CoA (MNXM1104774) [side 1] + 0.931 L-alanine (MNXM1105732) [side 1] + 0.69 L-leucine (MNXM1106761) [side 1] + 0.12 L-histidine (MNXM1107769) [side 1] + 0.26 L-asparagine (MNXM1107821) [side 1] + 0.32 L-proline (MNXM114) [side 1] + 0.035 putrescine (MNXM118) [side 1] + 0.007 spermidine (MNXM124) [side 1] + 0.05 (6S)-5-methyl-5,6,7,8-tetrahydrofolate (MNXM1363963) [side 1] + 0.003 UDP-alpha-D-glucose (MNXM1364019) [side 1] + 1e-05 FAD (MNXM1364149) [side 1] + 0.25 L-lysine (MNXM1364268) [side 1] + 0.32 L-aspartate (MNXM1364497) [side 1] + 0.38 L-threonine (MNXM142) [side 1] + 0.002 LPS with tetraacyl lipidA (MNXM147501) [side 1] + 0.001 LPS with hexaacyl lipidA (MNXM148331) [side 1] + 0.001 LPS with pentaacyl lipidA (MNXM148332) [side 1] + 0.5 L-valine (MNXM199) [side 1] + 0.011 Phosphatidylethanolamine (dioctadec-11-enoyl, n-C18:1) (MNXM2150) [side 2] + 0.0247 dATP (MNXM286) [side 1] + 0.91 glycine (MNXM29) [side 1] + 0.011 1,2-dihexadecanoyl-sn-glycero-3-phosphoethanolamine (MNXM32178) [side 2] + 0.0254 dGTP (MNXM344) [side 1] + 0.0254 dCTP (MNXM360) [side 1] + 0.27 L-glutamine (MNXM37) [side 1] + 0.0247 dTTP (MNXM394) [side 1] + 45.7318 ATP (MNXM3) [side 1] + 0.00013 NADP(+) (MNXM5) [side 1] + 6e-06 CoA (MNXM727276) [side 1] + 0.001 AMP (MNXM728294) [side 1] + 0.39 L-isoleucine (MNXM728337) [side 1] + 0.0014 Phosphatidylglycerol (dioctadec-11-enoyl, n-C18:1) (MNXM731815) [side 2] + 0.0064 Phosphatidylethanolamine (ditetradecanoyl, n-C14:0) (MNXM733473) [side 2] + 0.0014 dipalmitoyl phosphatidylglycerol (MNXM734041) [side 2] + 0.0028 Cardiolipin (tetrahexadec-9-enoyl, n-C16:1) (MNXM736306) [side 2] + 0.002 Cardiolipin (tetraoctadec-11-enoyl, n-C18:1) (MNXM736311) [side 2] + 0.002 Cardiolipin (tetrahexadecanoyl, n-C16:0) (MNXM736425) [side 2] + 0.0008 Phosphatidylglycerol (ditetradecanoyl, n-C14:0) (MNXM737417) [side 2] + 0.52 L-serine (MNXM737787) [side 1] + 0.073 L-cysteine (MNXM738068) [side 1] + 0.154 Glycogen (MNXM738130) [side 1] + 0.0004 NADPH (MNXM738702) [side 1] + 0.14 L-methionine (MNXM738804) [side 1] + 0.25 L-arginine (MNXM739527) [side 1] + 0.016 Phosphatidylethanolamine (dihexadec-9enoyl, n-C16:1) (MNXM739592) [side 2] + 0.002 Phosphatidylglycerol (dihexadec-9-enoyl, n-C16:1) (MNXM739991) [side 2] + 0.0011 Cardiolipin (tetratetradecanoyl, n-C14:0) (MNXM740794) [side 2] + 0.31 L-glutamate (MNXM741173) [side 1] + 0.053 L-tryptophan (MNXM741553) [side 1] + 0.19 L-phenylalanine (MNXM741664) [side 1] + 0.13 L-tyrosine (MNXM76) [side 1] + 0.00215 NAD(+) (MNXM8) [side 1] + 45.5608 H2O (WATER) [side 1]
Not balanced or not checked. Transport between compartments.
Compounds:
- diphosphate (MNXM11; chebi:33019), HO7P2, charge -3, SMILES [H]OP(=O)([O-])OP(=O)([O-])[O-]
- ADP (MNXM40333; chebi:456216), C10H12N5O10P2, charge -3, SMILES NC1=NC=NC2=C1N=CN2[C@@H]1O[C@H](COP(=O)([O-])OP(=O)([O-])[O-])[C@@H](O)[C@H]1O
- phosphate (MNXM9; chebi:43474), HO4P, charge -2, SMILES [H]OP(=O)([O-])[O-]
- BIOMASS (BIOMASS; mnx:BIOMASS)
- NADH (MNXM10; chebi:57945), C21H27N7O14P2, charge -2, SMILES NC(=O)C1=CN([C@@H]2O[C@H](COP(=O)([O-])OP(=O)([O-])OC[C@H]3O[C@@H](N4C=NC5=C4N=CN=C5N)[C@H](O)[C@@H]3O)[C@@H](O)[C@H]2O)C=CC1
- UTP (MNXM1101474; chebi:46398), C9H11N2O15P3, charge -4, SMILES O=C1C=CN([C@@H]2O[C@H](COP(=O)([O-])OP(=O)([O-])OP(=O)([O-])[O-])[C@@H](O)[C@H]2O)C(=O)N1
- GTP (MNXM1103553; chebi:37565), C10H12N5O14P3, charge -4, SMILES NC1=NC2=C(N=CN2[C@@H]2O[C@H](COP(=O)([O-])OP(=O)([O-])OP(=O)([O-])[O-])[C@@H](O)[C@H]2O)C(=O)N1
- CTP (MNXM1103718; chebi:37563), C9H12N3O14P3, charge -4, SMILES NC1=NC(=O)N([C@@H]2O[C@H](COP(=O)([O-])OP(=O)([O-])OP(=O)([O-])[O-])[C@@H](O)[C@H]2O)C=C1
- acetyl-CoA (MNXM1104266; chebi:57288), C23H34N7O17P3S, charge -4, SMILES CC(=O)SCCNC(=O)CCNC(=O)[C@H](O)C(C)(C)COP(=O)([O-])OP(=O)([O-])OC[C@H]1O[C@@H](N2C=NC3=C2N=CN=C3N)[C@H](O)[C@@H]1OP(=O)([O-])[O-]
- succinyl-CoA (MNXM1104774; chebi:57292), C25H35N7O19P3S, charge -5, SMILES CC(C)(COP(=O)([O-])OP(=O)([O-])OC[C@H]1O[C@@H](N2C=NC3=C2N=CN=C3N)[C@H](O)[C@@H]1OP(=O)([O-])[O-])[C@@H](O)C(=O)NCCC(=O)NCCSC(=O)CCC(=O)[O-]
- L-alanine (MNXM1105732; chebi:57972), C3H7NO2, charge 0, SMILES C[C@H]([NH3+])C(=O)[O-]
- L-leucine (MNXM1106761; chebi:57427), C6H13NO2, charge 0, SMILES CC(C)C[C@H]([NH3+])C(=O)[O-]
- L-histidine (MNXM1107769; chebi:57595), C6H9N3O2, charge 0, SMILES [NH3+][C@@H](CC1=CNC=N1)C(=O)[O-]
- L-asparagine (MNXM1107821; chebi:58048), C4H8N2O3, charge 0, SMILES NC(=O)C[C@H]([NH3+])C(=O)[O-]
- L-proline (MNXM114; chebi:60039), C5H9NO2, charge 0, SMILES O=C([O-])[C@@H]1CCC[NH2+]1
- putrescine (MNXM118; chebi:326268), C4H14N2, charge 2, SMILES [NH3+]CCCC[NH3+]
- spermidine (MNXM124; chebi:57834), C7H22N3, charge 3, SMILES [NH3+]CCCC[NH2+]CCC[NH3+]
- (6S)-5-methyl-5,6,7,8-tetrahydrofolate (MNXM1363963; chebi:18608), C20H23N7O6, charge -2, SMILES CN1C2=C(N=C(N)NC2=O)NC[C@@H]1CNC1=CC=C(C(=O)N[C@@H](CCC(=O)[O-])C(=O)[O-])C=C1
- UDP-alpha-D-glucose (MNXM1364019; chebi:58885), C15H22N2O17P2, charge -2, SMILES O=C1C=CN([C@@H]2O[C@H](COP(=O)([O-])OP(=O)([O-])O[C@H]3O[C@H](CO)[C@@H](O)[C@H](O)[C@H]3O)[C@@H](O)[C@H]2O)C(=O)N1
- FAD (MNXM1364149; chebi:57692), C27H33N9O15P2, charge 0, SMILES CC1=CC2=C(C=C1C)N(C[C@H](O)[C@H](O)[C@H](O)COP(=O)(O)OP(=O)(O)OC[C@H]1O[C@@H](N3C=NC4=C3N=CN=C4N)[C@H](O)[C@@H]1O)C1=NC(=O)NC(=O)C1=N2
- L-lysine (MNXM1364268; chebi:32551), C6H15N2O2, charge 1, SMILES [NH3+]CCCC[C@H]([NH3+])C(=O)[O-]
- L-aspartate (MNXM1364497; chebi:29991), C4H6NO4, charge -1, SMILES [NH3+][C@@H](CC(=O)[O-])C(=O)[O-]
- L-threonine (MNXM142; chebi:57926), C4H9NO3, charge 0, SMILES C[C@@H](O)[C@H]([NH3+])C(=O)[O-]
- LPS with tetraacyl lipidA (MNXM147501; biggM:lps_tetra)
- LPS with hexaacyl lipidA (MNXM148331; biggM:lps_hexa)
- LPS with pentaacyl lipidA (MNXM148332; biggM:lps_penta)
- L-valine (MNXM199; chebi:57762), C5H11NO2, charge 0, SMILES CC(C)[C@H]([NH3+])C(=O)[O-]
- Phosphatidylethanolamine (dioctadec-11-enoyl, n-C18:1) (MNXM2150; biggM:pe181), C41H78NO8P, charge 0, SMILES CCCCCCC=CCCCCCCCCCC(=O)OCC(COP(=O)([O-])OCC[NH3+])OC(=O)CCCCCCCCCC=CCCCCCC
- dATP (MNXM286; chebi:61404), C10H12N5O12P3, charge -4, SMILES NC1=NC=NC2=C1N=CN2[C@H]1C[C@H](O)[C@@H](COP(=O)([O-])OP(=O)([O-])OP(=O)([O-])[O-])O1
- glycine (MNXM29; chebi:57305), C2H5NO2, charge 0, SMILES [NH3+]CC(=O)[O-]
- 1,2-dihexadecanoyl-sn-glycero-3-phosphoethanolamine (MNXM32178; chebi:73005), C37H74NO8P, charge 0, SMILES CCCCCCCCCCCCCCCC(=O)OC[C@H](COP(=O)([O-])OCC[NH3+])OC(=O)CCCCCCCCCCCCCCC
- dGTP (MNXM344; chebi:61429), C10H12N5O13P3, charge -4, SMILES NC1=NC2=C(N=CN2[C@H]2C[C@H](O)[C@@H](COP(=O)([O-])OP(=O)([O-])OP(=O)([O-])[O-])O2)C(=O)N1
- dCTP (MNXM360; chebi:61481), C9H12N3O13P3, charge -4, SMILES NC1=NC(=O)N([C@H]2C[C@H](O)[C@@H](COP(=O)([O-])OP(=O)([O-])OP(=O)([O-])[O-])O2)C=C1
- L-glutamine (MNXM37; chebi:58359), C5H10N2O3, charge 0, SMILES NC(=O)CC[C@H]([NH3+])C(=O)[O-]
- dTTP (MNXM394; chebi:37568), C10H13N2O14P3, charge -4, SMILES CC1=CN([C@H]2C[C@H](O)[C@@H](COP(=O)([O-])OP(=O)([O-])OP(=O)([O-])[O-])O2)C(=O)NC1=O
- ATP (MNXM3; chebi:30616), C10H12N5O13P3, charge -4, SMILES NC1=NC=NC2=C1N=CN2[C@@H]1O[C@H](COP(=O)([O-])OP(=O)([O-])OP(=O)([O-])[O-])[C@@H](O)[C@H]1O
- NADP(+) (MNXM5; chebi:58349), C21H25N7O17P3, charge -3, SMILES NC(=O)C1=CC=C[N+]([C@@H]2O[C@H](COP(=O)([O-])OP(=O)([O-])OC[C@H]3O[C@@H](N4C=NC5=C4N=CN=C5N)[C@H](OP(=O)([O-])[O-])[C@@H]3O)[C@@H](O)[C@H]2O)=C1
- CoA (MNXM727276; chebi:57287), C21H32N7O16P3S, charge -4, SMILES CC(C)(COP(=O)([O-])OP(=O)([O-])OC[C@H]1O[C@@H](N2C=NC3=C2N=CN=C3N)[C@H](O)[C@@H]1OP(=O)([O-])[O-])[C@@H](O)C(=O)NCCC(=O)NCCS
- AMP (MNXM728294; chebi:456215), C10H12N5O7P, charge -2, SMILES NC1=NC=NC2=C1N=CN2[C@@H]1O[C@H](COP(=O)([O-])[O-])[C@@H](O)[C@H]1O
- L-isoleucine (MNXM728337; chebi:58045), C6H13NO2, charge 0, SMILES CC[C@H](C)[C@H]([NH3+])C(=O)[O-]
- Phosphatidylglycerol (dioctadec-11-enoyl, n-C18:1) (MNXM731815; biggM:pg181), C42H78O10P, charge -1, SMILES CCCCCCC=CCCCCCCCCCC(=O)OCC(COP(=O)([O-])OCC(O)CO)OC(=O)CCCCCCCCCC=CCCCCCC
- Phosphatidylethanolamine (ditetradecanoyl, n-C14:0) (MNXM733473; biggM:pe140), C33H66NO8P, charge 0, SMILES CCCCCCCCCCCCCC(=O)OCC(COP(=O)([O-])OCC[NH3+])OC(=O)CCCCCCCCCCCCC
- dipalmitoyl phosphatidylglycerol (MNXM734041; chebi:60724), C38H75O10P, charge 0, SMILES CCCCCCCCCCCCCCCC(=O)OCC(COP(=O)(O)OCC(O)CO)OC(=O)CCCCCCCCCCCCCCC
- Cardiolipin (tetrahexadec-9-enoyl, n-C16:1) (MNXM736306; biggM:clpn161), C73H132O17P2, charge -2, SMILES CCCCCCC=CCCCCCCCC(=O)OCC(COP(=O)([O-])OCC(O)COP(=O)([O-])OCC(COC(=O)CCCCCCCC=CCCCCCC)OC(=O)CCCCCCCC=CCCCCCC)OC(=O)CCCCCCCC=CCCCCCC
- Cardiolipin (tetraoctadec-11-enoyl, n-C18:1) (MNXM736311; biggM:clpn181), C81H148O17P2, charge -2, SMILES CCCCCCC=CCCCCCCCCCC(=O)OCC(COP(=O)([O-])OCC(O)COP(=O)([O-])OCC(COC(=O)CCCCCCCCCC=CCCCCCC)OC(=O)CCCCCCCCCC=CCCCCCC)OC(=O)CCCCCCCCCC=CCCCCCC
- Cardiolipin (tetrahexadecanoyl, n-C16:0) (MNXM736425; biggM:clpn160), C73H140O17P2, charge -2, SMILES CCCCCCCCCCCCCCCC(=O)OCC(COP(=O)([O-])OCC(O)COP(=O)([O-])OCC(COC(=O)CCCCCCCCCCCCCCC)OC(=O)CCCCCCCCCCCCCCC)OC(=O)CCCCCCCCCCCCCCC
- Phosphatidylglycerol (ditetradecanoyl, n-C14:0) (MNXM737417; biggM:pg140), C34H66O10P, charge -1, SMILES CCCCCCCCCCCCCC(=O)OCC(COP(=O)([O-])OCC(O)CO)OC(=O)CCCCCCCCCCCCC
- L-serine (MNXM737787; chebi:33384), C3H7NO3, charge 0, SMILES [NH3+][C@@H](CO)C(=O)[O-]
- L-cysteine (MNXM738068; chebi:35235), C3H7NO2S, charge 0, SMILES [NH3+][C@@H](CS)C(=O)[O-]
- Glycogen (MNXM738130; biggM:glycogen), C24H42O21, charge 0, SMILES OCC1OC(OC2C(CO)OC(OC3C(CO)OC(OC4C(CO)OC(O)C(O)C4O)C(O)C3O)C(O)C2O)C(O)C(O)C1O
- NADPH (MNXM738702; chebi:57783), C21H26N7O17P3, charge -4, SMILES NC(=O)C1=CN([C@@H]2O[C@H](COP(=O)([O-])OP(=O)([O-])OC[C@H]3O[C@@H](N4C=NC5=C4N=CN=C5N)[C@H](OP(=O)([O-])[O-])[C@@H]3O)[C@@H](O)[C@H]2O)C=CC1
- L-methionine (MNXM738804; chebi:57844), C5H11NO2S, charge 0, SMILES CSCC[C@H]([NH3+])C(=O)[O-]
- L-arginine (MNXM739527; chebi:32682), C6H15N4O2, charge 1, SMILES NC(=[NH2+])NCCC[C@H]([NH3+])C(=O)[O-]
- Phosphatidylethanolamine (dihexadec-9enoyl, n-C16:1) (MNXM739592; biggM:pe161), C37H70NO8P, charge 0, SMILES CCCCCCC=CCCCCCCCC(=O)OCC(COP(=O)([O-])OCC[NH3+])OC(=O)CCCCCCCC=CCCCCCC
- Phosphatidylglycerol (dihexadec-9-enoyl, n-C16:1) (MNXM739991; biggM:pg161), C38H70O10P, charge -1, SMILES CCCCCCC=CCCCCCCCC(=O)OCC(COP(=O)([O-])OCC(O)CO)OC(=O)CCCCCCCC=CCCCCCC
- Cardiolipin (tetratetradecanoyl, n-C14:0) (MNXM740794; biggM:clpn140), C65H124O17P2, charge -2, SMILES CCCCCCCCCCCCCC(=O)OCC(COP(=O)([O-])OCC(O)COP(=O)([O-])OCC(COC(=O)CCCCCCCCCCCCC)OC(=O)CCCCCCCCCCCCC)OC(=O)CCCCCCCCCCCCC
- L-glutamate (MNXM741173; chebi:29985), C5H8NO4, charge -1, SMILES [NH3+][C@@H](CCC(=O)[O-])C(=O)[O-]
- L-tryptophan (MNXM741553; chebi:57912), C11H12N2O2, charge 0, SMILES [NH3+][C@@H](CC1=CNC2=C1C=CC=C2)C(=O)[O-]
- L-phenylalanine (MNXM741664; chebi:58095), C9H11NO2, charge 0, SMILES [NH3+][C@@H](CC1=CC=CC=C1)C(=O)[O-]
- L-tyrosine (MNXM76; chebi:58315), C9H11NO3, charge 0, SMILES [NH3+][C@@H](CC1=CC=C(O)C=C1)C(=O)[O-]
- NAD(+) (MNXM8; chebi:57540), C21H26N7O14P2, charge -1, SMILES NC(=O)C1=CC=C[N+]([C@@H]2O[C@H](COP(=O)([O-])OP(=O)([O-])OC[C@H]3O[C@@H](N4C=NC5=C4N=CN=C5N)[C@H](O)[C@@H]3O)[C@@H](O)[C@H]2O)=C1
- H2O (WATER; mnx:WATER), H2O, charge 0, SMILES [H]O[H]

The same reaction in each source database:
- BiGG BIOMASS_25C (25C biomass): 45.5608 ADP C10H12N5O10P2 [cytosol] + 45.56035 H+ [cytosol] + 45.5628 Phosphate [cytosol] + 0.7302 Diphosphate [cytosol] = BIOMASS [cytosol] + 0.05 5-Methyltetrahydrofolate [cytosol] + 5e-05 Acetyl-CoA [cytosol] + 0.931 L-Alanine [cytosol] + 0.001 AMP C10H12N5O7P [cytosol] + 0.25 L-Arginine [cytosol] + 0.26 L-Asparagine [cytosol] + 0.32 L-Aspartate [cytosol] + 45.7318 ATP C10H12N5O13P3 [cytosol] + 6e-06 Coenzyme A [cytosol] + 0.126 CTP C9H12N3O14P3 [cytosol] + 0.073 L-Cysteine [cytosol] + 0.0247 DATP C10H12N5O12P3 [cytosol] + 0.0254 DCTP C9H12N3O13P3 [cytosol] + 0.0254 DGTP C10H12N5O13P3 [cytosol] + 0.0247 DTTP C10H13N2O14P3 [cytosol] + 1e-05 Flavin adenine dinucleotide oxidized [cytosol] + 0.27 L-Glutamine [cytosol] + 0.31 L-Glutamate [cytosol] + 0.91 Glycine [cytosol] + 0.154 Glycogen C6H10O5 [cytosol] + 0.203 GTP C10H12N5O14P3 [cytosol] + 45.5608 H2O H2O [cytosol] + 0.12 L-Histidine [cytosol] + 0.39 L-Isoleucine [cytosol] + 0.69 L-Leucine [cytosol] + 0.25 L-Lysine [cytosol] + 0.14 L-Methionine [cytosol] + 0.00215 Nicotinamide adenine dinucleotide [cytosol] + 5e-05 Nicotinamide adenine dinucleotide - reduced [cytosol] + 0.00013 Nicotinamide adenine dinucleotide phosphate [cytosol] + 0.0004 Nicotinamide adenine dinucleotide phosphate - reduced [cytosol] + 0.19 L-Phenylalanine [cytosol] + 0.32 L-Proline [cytosol] + 0.035 Putrescine [cytosol] + 0.52 L-Serine [cytosol] + 0.007 Spermidine [cytosol] + 3e-06 Succinyl-CoA [cytosol] + 0.38 L-Threonine [cytosol] + 0.053 L-Tryptophan [cytosol] + 0.13 L-Tyrosine [cytosol] + 0.003 UDPglucose [cytosol] + 0.136 UTP C9H11N2O15P3 [cytosol] + 0.5 L-Valine [cytosol] + 0.0011 Cardiolipin (tetratetradecanoyl, n-C14:0) [periplasm] + 0.002 Cardiolipin (tetrahexadecanoyl, n-C16:0) [periplasm] + 0.0028 Cardiolipin (tetrahexadec-9-enoyl, n-C16:1) [periplasm] + 0.002 Cardiolipin (tetraoctadec-11-enoyl, n-C18:1) [periplasm] + 0.0064 Phosphatidylethanolamine (ditetradecanoyl, n-C14:0) [periplasm] + 0.011 Phosphatidylethanolamine (dihexadecanoyl, n-C16:0) [periplasm] + 0.016 Phosphatidylethanolamine (dihexadec-9enoyl, n-C16:1) [periplasm] + 0.011 Phosphatidylethanolamine (dioctadec-11-enoyl, n-C18:1) [periplasm] + 0.0008 Phosphatidylglycerol (ditetradecanoyl, n-C14:0) [periplasm] + 0.0014 Phosphatidylglycerol (dihexadecanoyl, n-C16:0) [periplasm] + 0.002 Phosphatidylglycerol (dihexadec-9-enoyl, n-C16:1) [periplasm] + 0.0014 Phosphatidylglycerol (dioctadec-11-enoyl, n-C18:1) [periplasm] + 0.001 LPS with pentaacyl lipidA [cytosol] + 0.002 LPS with tetraacyl lipidA [cytosol] + 0.001 LPS with hexaacyl lipidA [cytosol]
